superpathway of polyamine biosynthesis

Organism: Saccharomyces cerevisiae S288C
Source: YeastPathways SGD 22.5

Identifier: POLYAMSYN-YEAST-PWY
Synonyms: ornithine spermine biosynthesis
Pathway class: Amide, Amidine, Amine, and Polyamine Biosynthesis
Sub-pathways: putrescine biosynthesis III; spermine biosynthesis; spermidine biosynthesis I
Linked pathways: spermine -> β-alanine biosynthesis IV; S-methyl-5'-thioadenosine -> methionine salvage pathway; S-adenosyl-L-methionine -> S-adenosyl-L-methionine biosynthesis
References: PMID 9573363, 27470594, 3157043, 9073064, 16530730

Summary:
Polyamines are low molecular weight aliphatic cations present in all types of living organisms. They are essential in all eukaryotes and likely essential in archaea, while in bacteria their requirement for growth varies. Polyamines are known to be involved in several biological processes, including post-translational modification of eIF5A in eukaryotes and biofilm formation in some bacteria. However, their role in the cell is not completely understood. The most common polyamines are putrescine, spermidine, and spermine.

In S. cerevisiae, the biosynthesis of putrescine, spermidine, and spermine begins with two intermediates from amino acid metabolism: ornithine, an intermediate of arginine biosynthesis and degradation, and S-adenosylmethionine (AdoMet), a metabolite of methionine and a ubiquitous methyl group donor for many biological reactions. At the start of the pathway, ornithine is decarboxylated to putrescine by ornithine decarboxylase (Spe1p) while S-adenosylmethionine decarboxylase (Spe2p) decarboxylates AdoMet. Spermidine synthase (Spe3p) then catalyzes the transfer of an aminopropyl group from decarboxylated AdoMet to putrescine, converting the two substrates to 5-methylthioadenosine (MTA) and spermidine, respectively. In an analogous reaction, spermidine can go on to react with decarboxylated AdoMet via spermine synthase (Spe4p) to yield spermine and another molecule of MTA. Spermidine but not spermine is essential for growth in S. cerevisiae.

MTA, a major byproduct of the polyamine biosynthesis pathway, is also the principal substrate for the methionine salvage pathway. The methionine salvage pathway recycles MTA produced during polyamine biosynthesis or other cellular processes back into methionine. In S. cerevisiae, the polyamine biosynthesis pathway and the methionine salvage pathway together are estimated to account for 11-19% of the methionine used by a methionine auxotroph grown on limiting methionine.

References: [PMID 27470594][PMID 3157043][PMID 9073064][PMID 9573363][PMID 16530730]

Reactions in order:
[putrescine biosynthesis III]
1. H+ + L-ornithine => CO2 + putrescine (EC 4.1.1.17; ORNDECARBOX-RXN)
   enzyme: ornithine decarboxylase, encoded by SPE1 (YKL184W); evidence: experimental, PMID 3038869, 7929015, 7492339, 6991493, 11535806
[spermidine biosynthesis I]
2. S-adenosyl-L-methionine + H+ => CO2 + S-adenosyl 3-(methylthio)propylamine (EC 4.1.1.50; SAMDECARB-RXN)
   enzyme: S-adenosylmethionine decarboxylase, encoded by SPE2 (YOL052C); activated by putrescine; inhibited by methylglyoxalbis(guanylhydrazone), brocresine, S-adenosyl 3-(methylthio)propylamine (competitive), semicarbazide; Km S-adenosyl-L-methionine 90 µM; evidence: experimental, PMID 11526206, 1108876, 2266128, 7929015
3. putrescine + S-adenosyl 3-(methylthio)propylamine => H+ + spermidine + S-methyl-5'-thioadenosine (EC 2.5.1.16; SPERMIDINESYN-RXN)
   enzyme: spermidine synthase, encoded by SPE3 (YPR069C); evidence: experimental, PMID 9725830, 9073064
[spermine biosynthesis]
4. spermidine + S-adenosyl 3-(methylthio)propylamine => H+ + spermine + S-methyl-5'-thioadenosine (EC 2.5.1.22; SPERMINE-SYNTHASE-RXN)
   enzyme: spermine synthase, encoded by SPE4 (YLR146C); evidence: experimental, PMID 9753363
   follows step 2

Genes (4): SPE1, SPE2, SPE3, SPE4
